MNXR153076: reaction in the MetaNetX namespace

Reaction: UDP + beta-D-Galactosyl-1,4-N-acetyl-beta-D-glucosaminyl-1,3-beta-D- galactosyl-1,4-beta-D-glucosylceramide = UDP-alpha-D-galactose + N-Acetyl-D-glucosaminyl-1,3-beta-D-galactosyl-1,4-D- glucosylceramide
Not balanced or not checked.
EC numbers: 2.4.1

The same reaction in each source database:
- SABIO-RK 9208: UDP-D-galactose + N-Acetyl-D-glucosaminyl-1,3-beta-D-galactosyl-1,4-D- glucosylceramide = UDP + beta-D-Galactosyl-1,4-N-acetyl-beta-D-glucosaminyl-1,3-beta-D- galactosyl-1,4-beta-D-glucosylceramide
